HMX3 (H6 family homeobox 3)
Signalling relations curated in SPIKE. Organism: Homo sapiens.

Upstream: SIX1 inhibits (-) HMX3 by translational regulation [Ozaki 2004, PMID 14695375]
Upstream: SIX1 activates (+) HMX3 by dephosphorylation [Zheng 2003, PMID 12874121]
Interacts with: BAG6 (Y2H) [PMID 16169070]; TOM1L1 (Y2H) [PMID 16169070]; SUMO2 (Y2H) [PMID 16169070]